Text mining of the figure suggests these Homo sapiens genes: ATF6, XBP1, EIF2A, ATF4

Caption: Schematic diagram proposed by the present research. Tumour necrosis factor alpha‐α‐mediated IRE1/XBP1 pathway induces NPC proliferation via NF‐κB signalling. ATF4, activating transcription factor 4; ATF6, activating transcription factor 6; eIF2α, eukaryotic translation initiation factor 2α; ER, endoplasmic reticulum; ERAD, ER‐associated degradation; IRE1, inositol‐requiring enzyme 1; PERK, protein kinase RNA‐like ER kinase; XBP1, X‐box binding protein 1
Paper: Nuclear factor‐kappa B‐dependent X‐box binding protein 1 signalling promotes the proliferation of nucleus pulposus cells under tumour necrosis factor alpha stimulation. Lu Chen, et al. Cell Prolif. 2019 Mar;52(2):e12542. PMC6496019, F7
Pathway figure: Schematic diagram proposed by the present research
